Organism: Emericella variecolor NBRC 32302
Core enzymes: HR-PKS

Genes, in cluster order
- calC' (QQW45465.1; 437 aa, +): transcription factor CalC'
- calB' (QQW45466.1; 586 aa, +): major facilitator superfamily transporter CalB'
- calA' (QQW45467.1; 2900 aa, +): polyketide synthase CalA'
- calD' (QQW45468.1; 493 aa, -): acyltransferase CalD'
- calE' (QQW45470.1; 522 aa, +): cytochrome P450 monooxygenase CalE'
- calF' (QQW45469.1; 577 aa, -): FAD-linked oxidoreductase CalF'
- calG' (QQW45471.1; 1072 aa, +): bifunctional cytochrome P450/NADPH-P450 reductase CalG'
- calH' (QQW45472.1; 366 aa, +): trans-acting methyltransferase CalH'
- calI' (QQW45473.1; 342 aa, -): short-chain dehydrogenase/reductase CalI'
- calJ' (QQW45474.1; 400 aa, +): esterase CalJ'
- calK' (QQW45475.1; 362 aa, -): trans-acting enoylreductase CalK'
- calL' (QQW45477.1; 529 aa, +): cytochrome P450 monooxygenase CalL'
- calM' (QQW45476.1; 303 aa, -): short-chain dehydrogenase/reductase CalM'

References: PMID 33480463, doi:10.1002/anie.202016525

The cluster makes calbistrin A (FunBGCs FBGC00025).